Caption: Canonical TGF-beta signaling pathway consists of Smad phosphorylation and mediation of transcriptional regulation, leading to cell death and growth suppression, representing a tumor suppressor activity. The non-canonical route includes the activation of Ras/MAPK pathway as a result of phosphorylation and binding of TGF-beta receptor to Shc and consequently recruitment of Grb2 and Sos. TGF-beta-stimulated activation of Ras/MAPK pathway induces expression of genes involved in cell survival and growth. Dab2 modulates TGF-beta signaling by sequestering Grb2 from Sos, resulting in a reduction of Ras/MAPK activation yet allowing Smad-mediated gene transcription.
Paper: Hormonal Induction and Roles of Disabled-2 in Lactation and Involution. Wensi Tao, et al. PLoS One. 2014;9(10):e110737. PMC4216001, F8
Pathway figure: Hormonal Induction and Roles of Disabled-2 in Lactation and Involution
